Text mining of the figure suggests these Homo sapiens genes: FNIP1, MYH7B, TCF12, MYOG, CCL8

Caption: Interaction of FNIP1 with autophagy. (A) FNIP1 and myofiber mitochondrial function, AMPK independent; (A) AMPK/PGC-1 dependent. (B) FNIP1 signaling pathway affects muscle fiber function. (C) FNIP1 and blood vessels. (D) FNIP1 and muscle fiber homeostasis. EC, endothelial cell; CCL8, C-C motif chemokine ligand 8; CXCL13, C-X-C motif ligand 13; TCF12, Transcription Factor 12
Paper: Action and therapeutic targets of folliculin interacting protein 1: a novel signaling mechanism in redox regulation. Qingzhi Ran, et al. Front Cell Dev Biol. 2025;13(NA). PMC11936992, F5
Pathway figure: Interaction of FNIP1 with autophagy
